SynGO synapse annotation of Add1
Organism: Mus musculus
Type: Gene Ontology causal activity model
Rationale: Figure 1: Add1 was detected in proximity labeling of synapsin using BioID. Figure 2: Cultured hippocampal neurons were infected on DIV0 with AAVs containing the candidate sgRNA and a 2x-HA-V5-Myc HiUGE donor in the corresponding open reading frame. Confocal imaging showed Add1 co-localized with synapsin 1, but the resolution is too low to discern localization to the pre/post-synapse.. Experimental description: M&M: "Twenty-three candidate genes were selected from the Synapsin iBioID proteome that had not previously been shown to localize to presynaptic terminals. These encoded for mostly actin regulators and two proteins of unknown function (see Figure 2-source data 1). Known protein isoforms, domains, binding regions, and localization signals were carefully assessed to minimize disruptions to protein function or localization by the insertion of a tag, and genes were generally tagged as close to the stop codon as reasonable. Mouse exon sequences were retrieved from the Ensembl genome browser (http://useast.ensembl.org) (Zerbino et al., 2018), and PAM sites (NGG) in these regions were identified using the CRISPOR guide RNA selection tool (http://crispor.tefor.net) (Haeussler et al., 2016). Target sequences were chosen for each gene based on specificity, predicted efficiency, and proximity to the stop codon."
Gene products: Add1

Annotated activities:
1. activity of Add1 [cell fractionation, cell-based assay, confocal microscopy, knockout, mass spectrometry: PMID 34269176]
   occurs in: synapse (part of hippocampal formation) [PMID 34269176]